Quinidine Action Pathway (SMP0000323, PW000376)

Organism: Homo sapiens
Category: Metabolite Pathway / Drug Action

Steps:
1. Transport: 3 Sodium [Extracellular Space] + Calcium [Cytosol] => Calcium [Extracellular Space] + 3 Sodium [Cytosol]; transporter: Sodium/calcium exchanger 1 (SLC8A1)
2. Transport: Potassium [Cytosol] => Potassium [Extracellular Space]; transporter: Potassium channel subfamily K member 1 (KCNK1), ATP-sensitive inward rectifier potassium channel (IKATP) (KCNJ8, ABCC8, KCNJ11, ABCC9), Voltage-gated rapid delayed rectifying potassium channel (IKr) (KCNE2, KCNH2, ALG10B), Inward rectifier potassium channel (IK1) (KCNJ2, KCNJ4), Voltage-gated slow delayed rectifying potassium channel (IK5) (KCNQ1, KCNE1), Voltage-gated ultra rapid delayed rectifying potassium channel (DLG1, KCNA5), Voltage-gated rapidly activating transient outward delayed rectifying potassium channel (IKto) (KCNIP2, KCND3), Acetylcholine-activated potassium channel (IKACh) (KCNJ5, KCNJ3)
3. Transport: Sodium [Extracellular Space] + Potassium [Cytosol] => Sodium [Cytosol] + Potassium [Extracellular Space]; transporter: Potassium/sodium hyperpolarization-activated cyclic nucleotide-gated channel 4 (HCN4)
4. Transport: 3 Sodium [Cytosol] + 2 Potassium [Extracellular Space] => 3 Sodium [Extracellular Space] + 2 Potassium [Cytosol]; transporter: Sodium/potassium ATPase (ATP1B2, ATP1A1, ATP1B1, FXYD2, ATP1A4, ATP1A2, ATP1B3, ATP1A3)
5. Transport: Sodium [Extracellular Space] => Sodium [Cytosol]; transporter: Voltage-gated sodium channel (INa) (SCN5A, SNTB1, SNTB2, SNTA1)
6. Adenosine triphosphate [Cardiomyocyte, Cytosol] + Water [Cardiomyocyte, Cytosol] + Calcium [Cardiomyocyte, Cytosol] => Adenosine diphosphate [Cardiomyocyte, Cytosol] + Phosphate [Cardiomyocyte, Cytosol] + Calcium [Cardiomyocyte, sarcoplasmic reticulum]; catalysed by Sarcoplasmic/endoplasmic reticulum calcium ATPase 2 (ATP2A2) in sarcoplasmic reticulum; EC 3.6.3.8
7. Transport: Calcium [Extracellular Space] => Calcium [Cytosol]; transporter: Voltage-gated T-type calcium channel (ICaT) (CACNA1G, CACNA1H), Voltage-depenent L-type calcium channel (CACNA2D2, CACNB1, CACNA1C)
8. Transport: Calcium [Cytosol] => Calcium [sarcoplasmic reticulum]; transporter: Ryanodine receptor 2 (RYR2)
9. Troponin + Calcium => Calcium_Troponin; in Cytoplasm

Regulation:
Activation (+): cAMP-dependent protein kinase catalytic subunit alpha (PRKACA) [Cytosol]; cAMP-dependent protein kinase type I-alpha regulatory subunit (PRKAR1A) [Cytosol]; G-protein signalling cascade; Beta-1 adrenergic receptor (ADRB1) [Cell Membrane]
Activation (+): cAMP-dependent protein kinase catalytic subunit alpha (PRKACA) [Cytosol]; cAMP-dependent protein kinase catalytic subunit alpha activates Voltage-depenent L-type calcium channel; Voltage-depenent L-type calcium channel (CACNA2D2, CACNA1C, CACNB1) [Cell Membrane]
Activation (+): cAMP-dependent protein kinase catalytic subunit alpha (PRKACA) [Cytosol]; cAMP-dependent protein kinase catalytic subunit alpha activates Ryanodine receptor 2; Ryanodine receptor 2 (RYR2) [sarcoplasmic reticulum]
Activation (+): Calcium [Cytosol]; Calcium activates Ryanodine receptor 2; Ryanodine receptor 2 (RYR2) [sarcoplasmic reticulum]
Activation (+): G-protein signalling cascade; Muscarinic acetylcholine receptor M2 (CHRM2) [Cell Membrane]; Acetylcholine-activated potassium channel (IKACh) (KCNJ5, KCNJ3)
Inhibition (-): Cardiac phospholamban inhibits Sarcoplasmic/endoplasmic reticulum calcium ATPase 2; Sarcoplasmic/endoplasmic reticulum calcium ATPase 2 (ATP2A2); Cardiac phospholamban (PLN) [sarcoplasmic reticulum]
Inhibition (-): Quinidine [Extracellular Space]; Inward rectifier potassium channel (IK1) (KCNJ2, KCNJ4) [Cell Membrane]; Quinidine inhibition of Inward rectifier potassium channel (IK1)
Inhibition (-): Voltage-gated rapidly activating transient outward delayed rectifying potassium channel (IKto) (KCNIP2, KCND3) [Cell Membrane]; Quinidine [Extracellular Space]; Quinidine inhibition of Voltage-gated rapidly activating transient outward delayed rectifying potassium channel (IKto)
Inhibition (-): Quinidine [Extracellular Space]; Voltage-gated slow delayed rectifying potassium channel (IK5) (KCNE1, KCNQ1) [Cell Membrane]; Quinidine inhibition of Voltage-gated slow delayed rectifying potassium channel (IK5)
Inhibition (-): Quinidine [Extracellular Space]; Voltage-gated rapid delayed rectifying potassium channel (IKr) (ALG10B, KCNE2, KCNH2) [Cell Membrane]; Quinidine inhibition of Voltage-gated rapid delayed rectifying potassium channel (IKr)
Inhibition (-): Quinidine [Extracellular Space]; Quinidine inhibition of Voltage-gated sodium channel (INa); Voltage-gated sodium channel (INa) (SNTA1, SNTB2, SCN5A, SNTB1) [Cell Membrane]
Inhibition (-): Quinidine [Extracellular Space]; Quinidine inhibition of Voltage-depenent L-type calcium channel; Voltage-depenent L-type calcium channel (CACNA2D2, CACNA1C, CACNB1) [Cell Membrane]
[Calcium:Troponin] activates (+) Tropomyosin (TPM1, TPM2)

Linked pathways:
Quinidine inhibition of Voltage-gated rapid delayed rectifying potassium channel (IKr); Quinidine inhibition of Voltage-gated sodium channel (INa); G-protein signalling cascade; Cardiac phospholamban inhibits Sarcoplasmic/endoplasmic reticulum calcium ATPase 2; cAMP-dependent protein kinase catalytic subunit alpha activates Voltage-depenent L-type calcium channel; cAMP-dependent protein kinase catalytic subunit alpha activates Ryanodine receptor 2; Calcium activates Ryanodine receptor 2; Quinidine inhibition of Inward rectifier potassium channel (IK1); Quinidine inhibition of Voltage-gated rapidly activating transient outward delayed rectifying potassium channel (IKto); Quinidine inhibition of Voltage-gated slow delayed rectifying potassium channel (IK5); Muscle Contraction via Tropomyosin; Quinidine inhibition of Voltage-depenent L-type calcium channel

Proteins:
Ryanodine receptor 2 (RYR2, Q92736); Sodium channel protein type 5 subunit alpha (SCN5A, Q14524); Troponin; Inward rectifier potassium channel 2 (KCNJ2, P63252); Voltage-dependent L-type calcium channel subunit alpha-1C (CACNA1C, Q13936); Potassium voltage-gated channel subfamily H member 2 (KCNH2, Q12809); Potassium voltage-gated channel subfamily KQT member 1 (KCNQ1, P51787); Voltage-dependent calcium channel subunit alpha-2/delta-2 (CACNA2D2, Q9NY47); Voltage-dependent T-type calcium channel subunit alpha-1G (CACNA1G, O43497); Voltage-dependent T-type calcium channel subunit alpha-1H (CACNA1H, O95180); Voltage-dependent L-type calcium channel subunit beta-1 (CACNB1, Q02641); Beta-1 adrenergic receptor (ADRB1, P08588); cAMP-dependent protein kinase type I-alpha regulatory subunit (PRKAR1A, P10644); Potassium voltage-gated channel subfamily E member 1 (KCNE1, P15382); Kv channel-interacting protein 2 (KCNIP2, Q9NS61); Potassium voltage-gated channel subfamily E member 2 (KCNE2, Q9Y6J6); G protein-activated inward rectifier potassium channel 1 (KCNJ3, P48549); G protein-activated inward rectifier potassium channel 4 (KCNJ5, P48544); Inward rectifier potassium channel 4 (KCNJ4, P48050); Potassium voltage-gated channel subfamily D member 3 (KCND3, Q9UK17); Potassium channel subfamily K member 1 (KCNK1, O00180); Sodium/potassium-transporting ATPase subunit alpha-2 (ATP1A2, P50993); ATP-sensitive inward rectifier potassium channel 8 (KCNJ8, Q15842); Sodium/potassium-transporting ATPase subunit alpha-3 (ATP1A3, P13637); ATP-binding cassette sub-family C member 8 (ABCC8, Q09428); ATPase, (Na+)/K+ transporting, beta 4 polypeptide (B7ZKV8); Sodium/potassium-transporting ATPase subunit gamma (FXYD2, P54710); Beta-1-syntrophin (SNTB1, Q13884); ATP-binding cassette sub-family C member 9 (ABCC9, O60706); Sodium/potassium-transporting ATPase subunit beta-3 (ATP1B3, P54709); Potassium voltage-gated channel subfamily A member 5 (KCNA5, P22460); Disks large homolog 1 (DLG1, Q12959); Sarcoplasmic/endoplasmic reticulum calcium ATPase 2 (ATP2A2, P16615); Sodium/calcium exchanger 1 (SLC8A1, P32418); Muscarinic acetylcholine receptor M2 (CHRM2, P08172); cAMP-dependent protein kinase catalytic subunit alpha (PRKACA, P17612); Sodium/potassium-transporting ATPase subunit beta-1 (ATP1B1, P05026); Sodium/potassium-transporting ATPase subunit beta-2 (ATP1B2, P14415); Beta-2-syntrophin (SNTB2, Q13425); Alpha-1-syntrophin (SNTA1, Q13424); Sodium/potassium-transporting ATPase subunit alpha-4 (ATP1A4, Q13733); Cardiac phospholamban (PLN, P26678); Potassium/sodium hyperpolarization-activated cyclic nucleotide-gated channel 4 (HCN4, Q9Y3Q4); Sodium/potassium-transporting ATPase subunit alpha-1 (ATP1A1, P05023); ATP-sensitive inward rectifier potassium channel 11 (KCNJ11, Q14654); Putative Dol-P-Glc:Glc(2)Man(9)GlcNAc(2)-PP-Dol alpha-1,2-glucosyltransferase (ALG10B, Q5I7T1); Tropomyosin beta chain (TPM2, P07951); Tropomyosin alpha-1 chain (TPM1, P09493)

Metabolites:
Adenosine diphosphate; Adenosine triphosphate; Calcium; Phosphate; Potassium; Quinidine; Sodium; Water

Summary:
This pathway illustrates the quinidine targets involved in antiarrhythmic therapy. Contractile activity of cardiac myocytes is elicited via action potentials mediated by a number of ion channel proteins. During rest, or diastole, cells maintain a negative membrane potential; i.e. the inside the cell is negatively charged relative to the cells’ extracellular environment. Membrane ion pumps, such as the sodium-potassium ATPase and sodium-calcium exchanger (NCX), maintain low intracellular sodium (5 mM) and calcium (100 nM) concentrations and high intracellular potassium (140 mM) concentrations. Conversely, extracellular concentrations of sodium (140 mM) and calcium (1.8 mM) are relatively high and extracellular potassium concentrations are low (5 mM). At rest, the cardiac cell membrane is impermeable to sodium and calcium ions, but is permeable to potassium ions via inward rectifier potassium channels (I-K1), which allow an outward flow of potassium ions down their concentration gradient. The positive outflow of potassium ions aids in maintaining the negative intracellular electric potential. When cells reach a critical threshold potential, voltage-gated sodium channels (I-Na) open and the rapid influx of positive sodium ions into the cell occurs as the ions travel down their electrochemical gradient. This is known as the rapid depolarization or upstroke phase of the cardiac action potential. Sodium channels then close and rapidly activated potassium channels such as the voltage-gated transient outward delayed rectifying potassium channel (I-Kto) and the voltage-gated ultra rapid delayed rectifying potassium channel (I-Kur) open. These events make up the early repolarization phase during which potassium ions flow out of the cell and sodium ions are continually pumped out. During the next phase, known as the plateau phase, calcium L-type channels (I-CaL) open and the resulting influx of calcium ions roughly balances the outward flow of potassium channels. During the final repolarization phase, the voltage-gated rapid (I-Kr) and slow (I-Ks) delayed rectifying potassium channels open increasing the outflow of potassium ions and repolarizing the cell. The extra sodium and calcium ions that entered the cell during the action potential are extruded via sodium-potassium ATPases and NCX and intra- and extracellular ion concentrations are restored. In specialized pacemaker cells, gradual depolarization to threshold occurs via funny channels (I-f). Quinidine, a diastereomer of quinine, is a Class 1A antiarrhythmic drug that is isolated from the bark of the Cinchona plant or other related species. This alkaloid dampens the excitability of cardiac and skeletal muscles by blocking sodium and potassium currents across cellular membranes. At low concentrations, it blocks the voltage-gated sodium (I-Na) and rapid delayed rectifying potassium (I-Kr) channels. I-Na is responsible for the rapid upstroke in cell membrane potential observed on the cardiac myocyte action potential. I-Kr is partially responsible for the final repolarization phase of the action potential. By blocking I-Na, quinidine increases the threshold of excitability and decreases automaticity. I-Kr block results in action potential prolongation. At higher concentrations, quinidine also blocks voltage-gated delayed rectifying potassium channel (I-Ks), inward rectifier potassium channel (I-K1), voltage-gated transient outward delayed rectifying potassium channel (I-Kto), and L-type calcium channels (I-CaL). Quinidine also exerts antimuscarinic effects, which increase AV nodal conduction and antagonize alpha-adrenergic effects. Quinidine may be used to maintain sinus rhythm in atrial fibrillation or flutter and prevent recurrence of ventricular fibrillation or tachycardia. The side effects of quinidine include diarrhea and on rare occasions (2-8%) Torsades de Pointes.

References:
PMID 17139288, PMID 21349352, PMID 23280837, PMID 28895081, PMID 11287421, PMID 10676964, PMID 11263977, PMID 10654932, PMID 10713961